Strychnine
Rattus norvegicus, Comparative Toxicogenomics Database, MeSH D013331

Strychnine results in increased expression of mRNA:
- Casp3 (PMID 19815060)
- Gfap (PMID 22954530)

Strychnine results in decreased activity of protein:
- Glra1, Glra2 (PMID 7752562)

Strychnine binds to protein:
- Chrm3 (PMID 12435818)

Strychnine results in increased expression of protein:
- Cyp2b2 (PMID 7906730)

Interactions in context:
- Strychnine results in increased expression of and results in increased degradation of CYP2B1 protein (PMID 7906730)
- [Strychnine co-treated with Ketoconazole] results in decreased expression of CYP3A23-3A1 protein (PMID 35358606)
- [Strychnine co-treated with Phenobarbital] results in increased expression of CYP3A23-3A1 mRNA (PMID 35358606)

Effects on cell and tissue processes:
- Strychnine promotes the reaction [Kainic Acid results in increased apoptotic chromosome condensation], in Spinal Cord, Cells, Cultured (PMID 26947011)
- Strychnine results in increased evoked excitatory postsynaptic potential, in CA1 Region, Hippocampal, Pyramidal Cells (PMID 34536444)
- Phenobarbital inhibits the reaction [[Strychnine affects glutathione metabolic process] which results in increased abundance of Glutathione], in Corpus Striatum (PMID 35358606)
- Phenobarbital inhibits the reaction [[Strychnine affects glutathione metabolic process] which results in increased abundance of Glutathione], in Cerebral Cortex (PMID 35358606)
- Strychnine affects glutathione metabolic process, in Corpus Striatum (PMID 35358606)
- Strychnine affects glutathione metabolic process, in Cerebral Cortex (PMID 35358606)
- [Strychnine affects glutathione metabolic process] which results in increased abundance of Glutathione, in Corpus Striatum (PMID 35358606)
- [Strychnine affects glutathione metabolic process] which results in increased abundance of Glutathione, in Cerebral Cortex (PMID 35358606)
- [Strychnine co-treated with Phenobarbital] affects glutathione metabolic process, in Hippocampus (PMID 35358606)
- [[Strychnine co-treated with Phenobarbital] affects glutathione metabolic process] which results in decreased abundance of Glutathione, in Hippocampus (PMID 35358606)
- Strychnine results in decreased inhibitory postsynaptic potential, in Spinal Cord (PMID 2880635)
- Strychnine results in decreased inhibitory postsynaptic potential, in Spinal Cord, Autonomic Fibers, Preganglionic (PMID 2677319)
- Ketoconazole promotes the reaction [[Strychnine affects lipid catabolic process] which results in increased abundance of Malondialdehyde], in Cerebral Cortex (PMID 35358606)
- Phenobarbital inhibits the reaction [[Strychnine affects lipid catabolic process] which results in increased abundance of Malondialdehyde], in Corpus Striatum (PMID 35358606)
- Phenobarbital inhibits the reaction [[Strychnine affects lipid catabolic process] which results in increased abundance of Malondialdehyde], in Cerebral Cortex (PMID 35358606)
- Strychnine affects lipid catabolic process, in Corpus Striatum (PMID 35358606)
- Strychnine affects lipid catabolic process, in Cerebral Cortex (PMID 35358606)
- [Strychnine affects lipid catabolic process] which results in increased abundance of Malondialdehyde, in Corpus Striatum (PMID 35358606)
- [Strychnine affects lipid catabolic process] which results in increased abundance of Malondialdehyde, in Cerebral Cortex (PMID 35358606)
- [Strychnine co-treated with Phenobarbital] affects lipid catabolic process, in Hippocampus (PMID 35358606)
- [[Strychnine co-treated with Phenobarbital] affects lipid catabolic process] which results in decreased abundance of Malondialdehyde, in Hippocampus (PMID 35358606)
- Strychnine results in increased negative regulation of neuronal action potential, in Cerebral Cortex, Neurons, Cells, Cultured (PMID 29596924)
- Strychnine results in increased positive regulation of neuronal action potential, in Embryo, Mammalian, Hippocampus, Neurons, Cells, Cultured (PMID 34536444)
- Phenobarbital inhibits the reaction [[Strychnine affects reactive oxygen species metabolic process] which results in increased abundance of Reactive Oxygen Species], in Corpus Striatum (PMID 35358606)
- Phenobarbital inhibits the reaction [[Strychnine affects reactive oxygen species metabolic process] which results in increased abundance of Reactive Oxygen Species], in Cerebral Cortex (PMID 35358606)
- Strychnine affects reactive oxygen species metabolic process, in Corpus Striatum (PMID 35358606)
- Strychnine affects reactive oxygen species metabolic process, in Cerebral Cortex (PMID 35358606)
- [Strychnine affects reactive oxygen species metabolic process] which results in increased abundance of Reactive Oxygen Species, in Corpus Striatum (PMID 35358606)
- [Strychnine affects reactive oxygen species metabolic process] which results in increased abundance of Reactive Oxygen Species, in Cerebral Cortex (PMID 35358606)
- [Strychnine co-treated with Phenobarbital] affects reactive oxygen species metabolic process, in Hippocampus (PMID 35358606)
- [[Strychnine co-treated with Phenobarbital] affects reactive oxygen species metabolic process] which results in decreased abundance of Reactive Oxygen Species, in Hippocampus (PMID 35358606)
- Strychnine inhibits the reaction [Glycine affects regulation of synaptic plasticity], in CA1 Region, Hippocampal (PMID 16631121)
- Strychnine results in decreased spike train, in Brain, Neurons (PMID 29432603)
- Strychnine affects trans-synaptic signaling, in Embryo, Mammalian, Hippocampus, Neurons, Cells, Cultured (PMID 34536444)
